# Delgocitinib (JAN/USAN/INN)
KEGG drug D11046
Also called: Corectim (TN); Anzupgo (TN)

Properties:
* Formula: C16H18N6O
* Exact mass: 310.1542
* Mol weight: 310.35

Efficacy:
* Anti-inflammatory, Antipsoriatic, Janus kinase (JAK) inhibitor

Targets:
* JAK1
* JAK2
* JAK3
* TYK2

Pathways of the targets:
* Chemokine signaling pathway (hsa04062)
* Necroptosis (hsa04217)
* JAK-STAT signaling pathway (hsa04630)
* Th1 and Th2 cell differentiation (hsa04658)
* Th17 cell differentiation (hsa04659)

Metabolism:
* Enzyme: CYP3A4, CYP3A5

Class:
* Anti-inflammatory
* DG01985  Disease modifying anti-rheumatic drug (DMARD)
* DG02020  JAK inhibitor
* Dermatological agent
* DG03243  Atopic dermatitis agent
* Metabolizing enzyme substrate
* DG01633  CYP3A/CYP3A4 substrate
* DG02913  CYP3A4 substrate
* DG02925  CYP3A5 substrate

Classification:
* Anatomical Therapeutic Chemical (ATC) classification > D DERMATOLOGICALS > D11 OTHER DERMATOLOGICAL PREPARATIONS > D11A OTHER DERMATOLOGICAL PREPARATIONS > D11AH Agents for dermatitis, excluding corticosteroids > D11AH11 Delgocitinib
* USP drug classification > Dermatological Agents > Dermatitis and Pruitus Agents > Janus Kinase (JAK) Inhibitors > Delgocitinib
* Therapeutic category of drugs in Japan > 2  Agents affecting individual organs > 26  Epidermides > 269  Miscellaneous > 2699  Others
* Drug groups > Anti-inflammatory > DG01985  Disease modifying anti-rheumatic drug (DMARD) > DG02020  JAK inhibitor
* Drug groups > Dermatological agent > DG03243  Atopic dermatitis agent
* Drug groups > Metabolizing enzyme substrate > DG01633  CYP3A/CYP3A4 substrate > DG02913  CYP3A4 substrate
* Drug groups > Metabolizing enzyme substrate > DG02925  CYP3A5 substrate
* Drug classes > Immunological agent > DG02020  JAK inhibitor
* Drug classes > Antirheumatic agent > DG01985  Disease modifying anti-rheumatic drug (DMARD)
* Drug classes > Dermatological agent > DG03243  Atopic dermatitis agent
* Target-based classification of drugs > Protein kinases > Non-receptor tyrosine kinases > JAK family > JAK1
* Target-based classification of drugs > Protein kinases > Non-receptor tyrosine kinases > JAK family > JAK2
* Target-based classification of drugs > Protein kinases > Non-receptor tyrosine kinases > JAK family > JAK3
* Target-based classification of drugs > Protein kinases > Non-receptor tyrosine kinases > JAK family > TYK2
* New drug approvals in the USA [br08319.html] > New molecular entities and new therapeutic biological products
* New drug approvals in Europe [br08329.html] > European public assessment reports (EPAR) authorised medicine
* New drug approvals in Japan [br08318.html] > Drugs with new active ingredients
* New drug approvals in the USA, Europe and Japan [br08328.html] > Approval dates by FDA, EMA and PMDA
* Drug metabolizing enzymes and transporters [br08309.html] > Drug metabolizing enzymes

Comment:
* Therapeutic category: 2699
* ATC code: D11AH11
* Product: D11046<JP/US>

Cross-references:
* CAS: 1263774-59-9
* PubChem: 363669759
* ChEBI: 167600
* PDB-CCD: FHX[PDBj]
